Fem1b (MGI:MGI:1335087)
GO-CAM causal activity model. Organism: Mus musculus.

Annotated activities:
- Fem1b acts causally upstream of or within epithelial cell maturation (occurs in epithelium of seminal vesicle) [mutant phenotype: PMID 18816836]
- Fem1b acts causally upstream of or within protein ubiquitination [direct assay: PMID 21723927]
- Fem1b acts causally upstream of or within branching involved in prostate gland morphogenesis [mutant phenotype: PMID 18816836]
- Fem1b acts causally upstream of or within epithelial cell maturation involved in prostate gland development (occurs in prostate epithelium) [mutant phenotype: PMID 18816836]
- Fem1b has protein binding; input Nkx3-1 [physical interaction: PMID 18816836]
- Fem1b has protein binding; input Ankrd37 [physical interaction: PMID 21723927]
Other statements:
- Fem1b (located in nucleus) [direct assay: PMID 19796622]